HIF-Alpha (cpd27217) in ModelSEED biochemistry

MetaCyc HIF-Alpha

Consumed in:
- O2 + 2-Oxoglutarate + HIF-Alpha <=> CO2 + Succinate + 4-hydroxy-L-proline-HIF-Alpha (rxn21632, EC 1.14.11.29)
- O2 + 2-Oxoglutarate + HIF-Alpha <=> CO2 + Succinate + 3-hydroxy-L-asparagine-HIF-Alpha (rxn21634, EC 1.14.11.30)
- O2 + 2-Oxoglutarate + HIF-Alpha <=> CO2 + Succinate (rxn42125, EC 1.14.11.29, 1.14.11.30)